3-Hydroxybutyric Acid
Caenorhabditis elegans, Comparative Toxicogenomics Database, MeSH D020155

Interactions in context:
- 3-Hydroxybutyric Acid inhibits the reaction [DJR-1.1 protein affects the susceptibility to Rotenone] (PMID 16239214)
- 3-Hydroxybutyric Acid promotes the reaction [ursodoxicoltaurine inhibits the reaction [DJR-1.1 protein affects the susceptibility to Rotenone]] (PMID 16239214)
- 3-Hydroxybutyric Acid inhibits the reaction [PDR-1 protein affects the susceptibility to Rotenone] (PMID 16239214)
- 3-Hydroxybutyric Acid promotes the reaction [ursodoxicoltaurine inhibits the reaction [PDR-1 protein affects the susceptibility to Rotenone]] (PMID 16239214)

Effects on cell and tissue processes:
- 3-Hydroxybutyric Acid inhibits the reaction [harman affects the reaction [Dopamine affects behavior]] (PMID 29069497)
- 3-Hydroxybutyric Acid inhibits the reaction [CSB-1 gene mutant form affects determination of adult lifespan] (PMID 25440059)
- 3-Hydroxybutyric Acid inhibits the reaction [harman results in decreased mitochondrion], in Mitochondria (PMID 29069497)
- 3-Hydroxybutyric Acid inhibits the reaction [harman results in increased positive regulation of neuron death], in Dopaminergic Neurons (PMID 29069497)
- 3-Hydroxybutyric Acid inhibits the reaction [harman affects regulation of mitochondrial membrane potential], in Mitochondria (PMID 29069497)
